Pathway figure: Tissue Elasticity Bridges Cancer Stem Cells to the Tumor Microenvironment Through microRNAs: Implications for a “Watch-and-Wait” Approach to Cancer
Paper: Tissue Elasticity Bridges Cancer Stem Cells to the Tumor Microenvironment Through microRNAs: Implications for a “Watch-and-Wait” Approach to Cancer. Shengwen Calvin Li, et al. Curr Stem Cell Res Ther. ;12(6):455-470. PMC5587377, F2
Text mining of the figure suggests these Homo sapiens genes: RHOA, VASP, ILK, PTEN, BAG1, SHE, BAD

Caption: Differentially regulated genes are mapped onto the KEGG pathway (hsa04510), which is found to be enriched between the culture conditions. Genes highlighted red indicate probes downregulated on PAA (FC < −2). No probes highlighted were upregulated on PAA (FC > 2) within this pathway (Adopted from Vu, 2015 [14]) (doi:10.1371/journal.pone.0120336.g008).
